Isopimaradienol (cpd19489) in ModelSEED biochemistry

formula C20H32O, charge 0, mass 288.0; SMILES C=C[C@@]1(C)CC[C@H]2C(=CC[C@H]3[C@](C)(CO)CCC[C@]23C)C1; InChIKey DUEINKIQNGZKPL-VYJAJWGXSA-N

Synonyms: (13S)-pimara-7,15-dien-18-ol; 18-Hydroxy-isopimaradien; 7,15-Isopimaradien-18-ol; Isopimara-7,15-dien-19-ol; [(1R,4aR,4bS,7S,10aR)-1,4a,7-trimethyl-7-ethenyl-1,2,3,4,4a,4b,5,6,7,8,10,10a-dodecahydrophenanthren-1-yl]methanol; isopimara-7,15-dienol; isopimarinol

KEGG C18221; MetaCyc CPD-8726; ChEBI 52484

Formed in:
- Isopimara-7,15-diene => Isopimaradienol (rxn15977, EC 1.14.13.-)
- NADPH + O2 + H+ + Isopimara-7,15-diene => H2O + NADP + Isopimaradienol (rxn24991, EC 1.14.13.-)
- NADPH + eicosanal => NADP + 9 H+ + Isopimaradienol (rxn36159, EC 1.1.1.71)
- NADH + eicosanal => NAD + 9 H+ + Isopimaradienol (rxn36160, EC 1.1.1.71)
Consumed in:
- Isopimaradienol => 2 H+ + Isopimaradienal (rxn15978, EC 1.14.13.-)
- NADPH + O2 + H+ + Isopimaradienol => H2O + NADP + isopimara-7,15-diene-diol (rxn24992, EC 1.14.13.-)
- NADP + Isopimaradienol => NADPH + H+ + Abietal (rxn36244, EC 1.1.1.71)
- NAD + Isopimaradienol => NADH + H+ + Abietal (rxn36245, EC 1.1.1.71)
- NADP + Isopimaradienol => NADPH + H+ + levopimaradienal (rxn36262, EC 1.1.1.71)
- NAD + Isopimaradienol => NADH + H+ + levopimaradienal (rxn36263, EC 1.1.1.71)
- NADP + Isopimaradienol <=> NADPH + H+ + neoabietadienal (rxn36276, EC 1.1.1.71)
- NAD + Isopimaradienol <=> NADH + H+ + neoabietadienal (rxn36277, EC 1.1.1.71)
- NADP + Isopimaradienol => NADPH + H+ + Palustradienal (rxn36286, EC 1.1.1.71)
- NAD + Isopimaradienol => NADH + H+ + Palustradienal (rxn36287, EC 1.1.1.71)
- NADP + Isopimaradienol => NADPH + 3 H+ + dehydroabietadienal (rxn36292, EC 1.1.1.71)
- NAD + Isopimaradienol => NADH + 3 H+ + dehydroabietadienal (rxn36293, EC 1.1.1.71)
- NADP + Isopimaradienol <=> NADPH + H+ + Isopimaradienal (rxn36294, EC 1.1.1.71)
- NAD + Isopimaradienol <=> NADH + H+ + Isopimaradienal (rxn36295, EC 1.1.1.71)
- 2 O2 + Isopimaradienol + 2 Reduced flavin <=> 3 H2O + 3 H+ + Isopimaric acid + 2 Flavin (rxn40550, EC 1.14.14.145)
- O2 + Isopimaradienol + Reduced flavin <=> H2O + H+ + Flavin + isopimara-7,15-diene-diol (rxn43100)
- NADPH + O2 + H+ + Isopimaradienol => 2 H2O + NADP + Isopimaradienal (rxn49758)